Gastric Acid Production (SMP0000589, PW000565)

Organism: Homo sapiens
Category: Metabolite Pathway / Physiological

Reactions and transport
1. Transport: Chloride ion [Cytosol] => Chloride ion [Extracellular Space]; transporter: Chloride intracellular channel protein 2 (CLIC2)
2. Adenosine triphosphate [Cytoplasm] + Water [Cytoplasm] + Hydrogen Ion [Cytoplasm] + Potassium [Extracellular Space] => Adenosine diphosphate [Cytoplasm] + Phosphate [Cytoplasm] + Hydrogen Ion [Extracellular Space] + Potassium [Cytoplasm]; catalysed by H(+)/K(+) ATPase subunit (ATP4B, ATP4A) in Cell Membrane; EC 3.6.3.10
3. Carbon dioxide + Water => Hydrogen Ion + Hydrogen carbonate; catalysed by Carbonic anhydrase 1 (CA1); EC 4.2.1.1; in Cytoplasm
4. Transport: Hydrogen carbonate [Cytoplasm] => Hydrogen carbonate

Regulation
Activation (+): Histamine H2 receptor (HRH2) [Cell Membrane]; Histamine Activation of Histamine H2 Receptor; Histamine [Cell Membrane]
Activation (+): Gastrin Activation of Gastrin/cholecystokinin type B receptor; Gastrin/cholecystokinin type B receptor (CCKBR) [Cell Membrane]; Gastrin (GAST) [Cell Membrane]
Activation (+): H(+)/K(+) ATPase subunit (ATP4B, ATP4A); G-Protein Signaling Cascade; Gastrin/cholecystokinin type B receptor (CCKBR)
Inhibition (-): Somatostatin receptor type 4 (SSTR4); Somatostatin inhibition of Somatostatin receptor type 4; Somatostatin (SST)
Activation (+): Muscarinic acetylcholine receptor M3 (CHRM3); Acetylcholine; Acetylcholine activation of Muscarinic acetylcholine receptor M3

Linked pathways
Histamine Activation of Histamine H2 Receptor; Gastrin Activation of Gastrin/cholecystokinin type B receptor; Somatostatin inhibition of Somatostatin receptor type 4; Acetylcholine activation of Muscarinic acetylcholine receptor M3; G-Protein Signaling Cascade (SMP0000751) via H(+)/K(+) ATPase subunit, Muscarinic acetylcholine receptor M3, Histamine H2 receptor

Proteins
Potassium-transporting ATPase subunit beta (ATP4B, P51164); Potassium-transporting ATPase alpha chain 1 (ATP4A, P20648); Chloride intracellular channel protein 2 (CLIC2, O15247); Somatostatin receptor type 4 (SSTR4, P31391); Gastrin (GAST, P01350); Muscarinic acetylcholine receptor M3 (CHRM3, P20309); Histamine H2 receptor (HRH2, P25021); Gastrin/cholecystokinin type B receptor (CCKBR, P32239); Somatostatin (SST, P61278); Carbonic anhydrase 1 (CA1, P00915)

Metabolites
Acetylcholine; Adenosine diphosphate; Adenosine triphosphate; Carbon dioxide; Chloride ion; Histamine; Hydrogen Ion; Hydrogen carbonate; Phosphate; Potassium; Water

Summary
Gastric acid plays a key role in the digestion of proteins by activating digestive enzymes to break down long chains of amino acids. In addition, it aids in the absorption of certain vitamins and minerals and also acts as one of the body's first line of defence by killing ingested micro-organisms. This digestive fluid is formed in the stomach (specifically by the parietal cells) and is mainly composed of hydrochloric acid (HCl). However, it is also constituted of potassium chloride (KCl) and sodium chloride (NaCl). The main stimulants of acid secretion are histamine, gastrin, and acetylcholine which all, after binding to their respective receptors on the parietal cell membrane, trigger a G-protein signalling cascade that causes the activation of the H+/K+ ATPase proton pump. As a result, hydrogen ions are able to be pumped out of the parietal cell and into the lumen of the stomach. The hydrogen ions are available inside the parietal cell after water and carbon dioxide combine to form carbonic acid(the reaction is catalyzed by the carbonic anhydrase enzyme) which dissociates into a bicarbonate ion and a hydrogen ion. Moreover, the chloride and potassium ions are transported into the stomach lumen through their own channels so that hydrogen ions and/or potassium ions can form an ionic bond with chloride ions to form HCl and/or KCl, which are both constituents of stomach acid. In addition, the peptide hormone somatostatin is the main inhibitor to gastric acid secretion. Not only does it inhibit the G-protein signalling cascade that leads to proton pump activation, but it also directly acts on the enterochromaffin-like cells and G cells to inhibit histamine and gastrin release, respectively.

References
PMID 3060722, PMID 27607343, PMID 26376477, PMID 17928547, PMID 9339381, PMID 22814392, PMID 17945253, PMID 3104879, PMID 2121614, PMID 15489334, PMID 1656976, PMID 15057823